Pathway figure: Biogenesis, key molecular regulators, and functional features of major non-canonical lEVs (created with BioRender)
Paper: Large extracellular vesicles and blebbisomes in cancer: emerging and translational opportunities highlights. Xin Zhang, et al. Cell Commun Signal. 2026;24(NA). PMC12905855, F3
Candidate Homo sapiens genes, from OCR of the figure and alias matching: CD55, CD24, CD47, TLR4, APCS, CDH5

Caption: Biogenesis, key molecular regulators, and functional features of major non-canonical lEVs (created with BioRender). A ENDS (Elongated Neutrophil-Derived Structures): Generated by neutrophils under blood shear stress, ENDS are enriched in the pro-inflammatory proteins S100A8/A9, whose activity and membrane stability are regulated by Ca2⁺. Lacking mitochondria, endoplasmic reticulum (ER), and DNA, ENDS activate the TLR4 pathway, thereby amplifying neutrophil-driven inflammatory responses. B LAND-Vs (Large Aging Neutrophil-Derived Vesicles): Formed by aged neutrophils through RhoA–ROCK–dependent plasma membrane budding, LAND-Vs prominently express the “don’t-eat-me” signals CD55, CD24, CD31, and CD47. They lack mitochondria, DNA, apoptotic markers, and MVmarkers such as ARF6/KIF23. Functionally, LAND-Vs inhibit complement activation and evade macrophage clearance, prolonging their persistence during late-stage inflammation and supporting immune homeostasis. C Iccosomes (Follicular dendritic cell–derived immune-complex vesicles): Arise from the beaded dendrites of FDCs following the deposition of antigen–antibody complexes. They concentrate immune complexes and facilitate B-cell antigen uptake, thereby contributing to both B-cell and T-cell activation. D TMPs (T-cell Microvilli Particles): Released during T-cell activation via trogocytic shedding of microvilli, TMPs contain TCR/CD3, LFA-2/CD2 complexes, and inflammatory cytokines. Large TMPs transfer TCR signals to antigen-presenting cells (APCs), enhance T-cell activation, reprogram lipid metabolism, promote clonal expansion (as indicated by increased Ki-67), and participate in immune tolerance regulation. E Cilia-derived EVs: Produced by outward budding from the ciliary membrane, these vesicles are regulated by the axoneme, the selective transition zone, and Golgi-derived vesicles. They contain TSPAN family proteins, ciliary receptors, and PAM, enabling spatially restricted delivery of chemokines and growth factors. These vesicles mediate intercellular communication, signal transduction, developmental patterning, and peptidergic signaling. F Shearosomes (Shear stress–induced EVs in circulation): Generated by circulating tumor cells under capillary shear stress, shearosomes express CD206 and VE-cadherin. They contribute to metastatic progression by inducing M2 macrophage polarization, forming pre-metastatic niches, disrupting endothelial integrity, and facilitating tumor-cell extravasation. G MitoEVs(Mitochondria-containing EVs). Small MitoEVs (70–150 nm): Originate from the MDV-MVB pathway regulated by PINK1/Parkin, carrying mitochondrial DNA (mtDNA) and proteins. They function in stress signaling, immune modulation, and metabolic adaptation. Large MitoEVs (0.5–5 μm): Formed by direct plasma membrane budding, these vesicles encapsulate entire mitochondria and rely on LC3 and macrophage-mediated transmitophagy. They eliminate severely damaged mitochondria and transfer functional mitochondria to injured cells, restoring metabolic activity. In tumors, MitoEVs may support the metabolic recovery of stromal cells or facilitate tumor adaptation to stress
